Causal activity model. Organism: Danio rerio.

1. activity of irf7 [mutant phenotype: PMID 34779143]
   is causally upstream of or within neuromast hair cell development [mutant phenotype: PMID 34779143]
Other statements:
- irf7
- molecular_function
- neuromast hair cell development

Gene products: irf7

Model: Neuromast hair cell development enabled by irf7 Drer